Pathway figure: Mechanisms of proanthocyanidins in treatment of HSP
Paper: Proanthocyanidins: A novel approach to Henoch‑Schonlein purpura through balancing immunity and arresting oxidative stress via TLR4/MyD88/NF‑κB signaling pathway (Review). Yuxin Xie, et al. Exp Ther Med. 2023 Jun;25(6). PMC10203752, F3
Candidate Homo sapiens genes, from OCR of the figure and alias matching: MYD88, TLR4, TNF

Caption: Potential mechanisms of proanthocyanidins in treatment of HSP. Proanthocyanidins inhibit TLR4/MyD88/NF-κB signaling to arrest OS by eliminating oxidants such as ROS, MDA and NO, accompanied by an increase of antioxidants, such as HO-1, SOD and GSH. By inhibiting the TLR4/MyD88/NF-κB pathway, proanthocyanidins cause a decrease in Th2/Th17 cells and an increase in the Treg cells, which inhibits release of inflammatory factors (IL-1, IL-6, IL-4, IL-6, IL-17, IL-21, LTB4 and TNF-α), activation of B cells and antibody production, facilitating immune homeostasis. The aforementioned alterations improve the vascular endothelial function and vessel integrity, thereby potentially contributing to control of HSP. HSP, Henoch-Schonlein purpura; TLR4, toll-like receptor 4; MyD88, myeloid differentiation factor 88; NF-κB, nuclear factor κ-B; OS, oxidative stress; ROS, reactive oxygen species; MDA, malondialdehyde; NO, nitric oxide; HO-1, heme oxygenase-1; SOD, superoxide dismutase; GSH, glutathione; Th, T helper; Treg, regulatory T cell; IL, interleukin; TNF-α, tumor necrosis factor-α; Ig, immunoglobulin; Ɵ, suppression; ⊕, improvement; ↑↑, upregulation; ↓↓, downregulation
